# C2x-C2y:*-O2x:C1z+C2x-C1z+C2x; O1a-O2x:*-C2y:C8y-C8y
KEGG reaction class RC02038 (atom-type changes at the reaction centre, the different atoms and the matched atoms)

Substrate-product pairs
(-)-Usnic acid / (6R)-2-Acetyl-6-(3-acetyl-2,4,6-trihydroxy-5-methylphenyl)-3-hydroxy-6-methyl-2,4-cyclohexadien-1-one

Reactions
(-)-Usnic acid + NADH + H+ <=> (6R)-2-Acetyl-6-(3-acetyl-2,4,6-trihydroxy-5-methylphenyl)-3-hydroxy-6-methyl-2,4-cyclohexadien-1-one + NAD+ (R07345)
